One lipid class (a kind of 3-O-sulfo-beta-D-galactosyl-(1->3)-N-acetyl-beta-D-galactosaminyl-(1->4)-[alpha-N-glycoloylneuraminosyl-(2->3)]-beta-D-galactosyl-(1->4)-beta-D-glucosyl-(11')-ceramide(2-)), from SwissLipids.
SMILES: C([C@@H]([C@@H](CCCCCCCCCCCCCCC)O)NC(*)=O)O[C@H]1[C@@H]([C@H]([C@@H]([C@H](O1)CO)O[C@H]2[C@@H]([C@H]([C@H]([C@H](O2)CO)O[C@H]3[C@@H]([C@H]([C@H]([C@H](O3)CO)O)O[C@H]4[C@@H]([C@H]([C@H]([C@H](O4)CO)O)OS([O-])(=O)=O)O)NC(C)=O)O[C@@]5(C[C@@H]([C@H]([C@@](O5)([C@@H]([C@@H](CO)O)O)[H])NC(CO)=O)O)C([O-])=O)O)O)O

Name of this entry: Ganglioside sulfo-GM1(NeuGc)(d18:0).